# Pigl, phosphatidylinositol glycan anchor biosynthesis, class L (Rattus norvegicus)

Lipid-related gene in the LIPID MAPS Proteome Database (LMP012962). Gene ID 192263. UniProt O35790.

Alternate names: N-acetylglucosaminyl-phosphatidylinositol de-N-acetylase; PIG-L; phosphatidylinositol glycan, class L; phosphatidylinositol-glycan biosynthesis class L protein;
Map Location: 10q23
EC Number: 3.5.1.89
Summary: catalyzes the N-deacetylation of N-acetyl-D-glucosaminylphosphatidylinositol in the second step of GPI anchor biosynthesis [RGD, Feb 2006]
Catalytic Activity: 6-(N-acetyl-alpha-D-glucosaminyl)-1- phosphatidyl-1D-myo-inositol + H(2)O = 6-(alpha-D-glucosaminyl)-1- phosphatidyl-1D-myo-inositol + acetate.
Function: Involved in the second step of GPI biosynthesis. De-N- acetylation of N-acetylglucosaminyl-phosphatidylinositol
Pathway: Glycolipid biosynthesis; glycosylphosphatidylinositol- anchor biosynthesis.
Similarity: Belongs to the PIGL family
Subcellular Location: Endoplasmic reticulum membrane {ECO:0000250}; Single-pass membrane protein .
KEGG pathways: Glycosylphosphatidylinositol(GPI)-anchor biosynthesis; GPI-anchor biosynthesis, core oligosaccharide; Metabolic pathways
Reactome pathways: Metabolism of proteins; Post-translational modification: synthesis of GPI-anchored proteins; Post-translational protein modification; Synthesis of glycosylphosphatidylinositol (GPI)
GO function: N-acetylglucosaminylphosphatidylinositol deacetylase activity (IMP)
GO process: GPI anchor biosynthetic process (IMP)
GO component: extrinsic component of endoplasmic reticulum membrane (TAS); integral component of membrane (IEA)
Domains: N-acetylglucosaminyl phosphatidylinositol deacetylase-related; Putative deacetylase LmbE-like domain